Cnot4 (CCR4-NOT transcription complex, subunit 4)
Mus musculus, UbiBrowser, known E3 ligase substrates

E3 family: RING

Substrates (1):
- Cnot4 (CCR4-NOT transcription complex, subunit 4): PMID 22199232
